Regulated entity: FLCN
Type: protein
Organism: Homo sapiens
Identifier: Q8NFG4
Protein name: Folliculin

Curated causal relations that act on it:
1. HSP90AA1 (Heat shock protein HSP 90-alpha) stabilizes FLCN by binding.
  Evidence (PMID 27353360; Homo sapiens, HEK-293 cell): Here we show that the stability of the tumour suppressor folliculin (FLCN) depends on the chaperone function of Hsp90.
2. HSP90AB1 (Heat shock protein HSP 90-beta) stabilizes FLCN by binding.
  Evidence (PMID 27353360; Homo sapiens, HEK-293 cell): Heat shock protein-90 (Hsp90) is an essential molecular chaperone in eukaryotes involved in maintaining the stability and activity of numerous signalling proteins, also known as clients. Hsp90 ATPase activity is essential for its chaperone function and it is regulated by co-chaperones. Here we show that the tumour suppressor FLCN is an Hsp90 client protein and its binding partners FNIP1/FNIP2 function as co-chaperones. FNIPs decelerate the chaperone cycle, facilitating FLCN interaction with Hsp90, consequently ensuring FLCN stability.
3. HSPA1A (Heat shock 70 kDa protein 1A) stabilizes FLCN by binding.
  Evidence (PMID 27353360; Homo sapiens, HEK-293 cell): These data suggest that inhibition of Hsp70 does not lead to an increase in misfolded FLCN but instead to its degradation.
4. TFE3 (Transcription factor E3) increases the expression of FLCN by transcriptional regulation (indirect).
  Evidence (PMID 24448649): We found a TFE3-dependent increase in the amount of FLCN in ARPE-19 cells starved of nutrients for 24 hours (Fig. 3E). Accordingly, we found that overexpression of TFE3 in ARPE-19 cells resulted in an increase in FLCN protein abundance (Fig. 3F), as well as the mRNA abundance of FLCN and two FLCN-interacting proteins, FNIP1 and FNIP2 (Fig. 3G) (32).